Regulon: CelR regulon
Species: Thermotoga petrophila RKU-1
Database: RegPrecise 3
Biological process: Cellobiose utilization
Effector: Cellobiose
Regulator family: LacI
Regulator locus tag: Tpet_1550
Regulog: CelR - Thermotogales
Regulator type: Transcription factor
Regulation mode: repressor
Size: 13 genes in 5 operons
Method: comparative genomics reconstruction; positions are relative to the first gene's start codon

Regulated operons:
Operon celE-celF-celG-celK-celL-celR
  Site: ATGTAAACATTTTCAC at -70 (score 5.7)
  celE (Tpet_1545): Predicted cellobiose ABC transport system, sugar-binding protein
  celF (Tpet_1546): Predicted cellobiose ABC transport system, permease protein 1
  celG (Tpet_1547): Predicted cellobiose ABC transport system, permease protein 2
  celK (Tpet_1548): Predicted cellobiose ABC transport system, ATP-binding protein 1
  celL (Tpet_1549): Predicted cellobiose ABC transport system, ATP-binding protein 2
  celR (Tpet_1550): Predicted regulator of cellobiose and glucan utilization, LacI family
Operon celQ
  Site: GTGAAAACAGTTTCAT at -48 (score 5.6)
  celQ (Tpet_0609): Putative alpha-glucosidase (EC 3.2.1.-)
Operon TM0312-TM0313
  Site: ATGAAAACATTTTCAA at -58 (score 5.8)
  TM0312 (Tpet_0605): Predicted dehydrogenase in CelR regulon, COG0673
  TM0313 (Tpet_0604): Predicted aldo/keto reductase in CelR regulon, COG4989
Operon cbpA-bglA
  Site: ATGAAAACATTTTCAG at -59 (score 5.9)
  cbpA (Tpet_0951): Cellobiose phosphorylase (EC 2.4.1.-)
  bglA (Tpet_0952): Beta-glucosidase A (EC 3.2.1.21)
Operon cel12A-cel12B
  Site: ATGtAAAcATTTTCAT at 170 (score 5.9)
  cel12A (Tpet_1268): cytoplasmic endo-1,4-beta-glucanase (EC 3.2.1.4)
  cel12B (Tpet_1267): extracellular endo-1,4-beta-glucanase (EC 3.2.1.4)
